Equation: shikimate + NAD(+) = 3-dehydroshikimate + NADH + H(+)
Left side:
- shikimate: CHEBI:36208; formula C7H9O5, charge -1; SMILES O=C([O-])C1=C[C@@H](O)[C@@H](O)[C@H](O)C1
- NAD(+) [NAD(1−)]: CHEBI:57540; formula C21H26N7O14P2, charge -1; SMILES NC(=O)c1ccc[n+]([C@@H]2O[C@H](COP(=O)([O-])OP(=O)([O-])OC[C@H]3O[C@@H](n4cnc5c(N)ncnc54)[C@H](O)[C@@H]3O)[C@@H](O)[C@H]2O)c1
Right side:
- 3-dehydroshikimate: CHEBI:16630; formula C7H7O5, charge -1; SMILES O=C([O-])C1=CC(=O)[C@@H](O)[C@H](O)C1
- NADH [NADH(2−)]: CHEBI:57945; formula C21H27N7O14P2, charge -2; SMILES NC(=O)C1=CN([C@@H]2O[C@H](COP(=O)([O-])OP(=O)([O-])OC[C@H]3O[C@@H](n4cnc5c(N)ncnc54)[C@H](O)[C@@H]3O)[C@@H](O)[C@H]2O)C=CC1
- H(+) [hydron]: CHEBI:15378; formula H, charge 1; SMILES [H+]
Reaction SMILES (left to right): O=C([O-])C1=C[C@@H](O)[C@@H](O)[C@H](O)C1.NC(=O)C1=CC=C[N+]([C@@H]2O[C@H](COP(=O)([O-])OP(=O)([O-])OC[C@H]3O[C@@H](N4C=NC5=C4N=CN=C5N)[C@H](O)[C@@H]3O)[C@@H](O)[C@H]2O)=C1>>O=C([O-])C1=CC(=O)[C@@H](O)[C@H](O)C1.NC(=O)C1=CN([C@@H]2O[C@H](COP(=O)([O-])OP(=O)([O-])OC[C@H]3O[C@@H](N4C=NC5=C4N=CN=C5N)[C@H](O)[C@@H]3O)[C@@H](O)[C@H]2O)C=CC1.[H+]
Status: approved, chemically balanced.
Specific form of: a secondary alcohol + NAD(+) = a ketone + NADH + H(+) (RHEA:10740)

Enzymes curated in Swiss-Prot (40 proteins, 40 organisms):
- Corynebacterium glutamicum (strain ATCC 13032 / DSM 20300 / JCM 1318 / BCRC 11384 / CCUG 27702 / LMG 3730 / NBRC 12168 / NCIMB 10025 / NRRL B-2784 / 534): aroE (Q9X5C9; experimental; PMID:18566515, PMID:23929881)
- Escherichia coli (strain K12): ydiB (P0A6D5; experimental; PMID:12637497, PMID:15596430)
- Corynebacterium efficiens (strain DSM 44549 / YS-314 / AJ 12310 / JCM 11189 / NBRC 100395): aroE (Q8FSF0; by similarity)
- Corynebacterium glutamicum (strain R): aroE (A4QB65; by similarity)
- Escherichia coli (strain 55989 / EAEC): ydiB (B7L5P4; by sequence model)
- Escherichia coli (strain ATCC 8739 / DSM 1576 / NBRC 3972 / NCIMB 8545 / WDCM 00012 / Crooks): ydiB (B1IQ64; by sequence model)
- Escherichia coli (strain K12 / DH10B): ydiB (B1XG00; by sequence model)
- Escherichia coli (strain K12 / MC4100 / BW2952): ydiB (C4ZYF4; by sequence model)
- Escherichia coli (strain SE11): ydiB (B6IBD2; by sequence model)
- Escherichia coli (strain SMS-3-5 / SECEC): ydiB (B1LE44; by sequence model)
- Escherichia coli (strain UTI89 / UPEC): ydiB (Q1RBA4; by sequence model)
- Escherichia coli O127:H6 (strain E2348/69 / EPEC): ydiB (B7US31; by sequence model)
- Escherichia coli O139:H28 (strain E24377A / ETEC): ydiB (A7ZMF7; by sequence model)
- Escherichia coli O157:H7: ydiB (Q8X5Y4; by sequence model)
- Escherichia coli O157:H7 (strain EC4115 / EHEC): ydiB (B5YPX9; by sequence model)
- Escherichia coli O17:K52:H18 (strain UMN026 / ExPEC): ydiB (B7N528; by sequence model)
- Escherichia coli O1:K1 / APEC: ydiB (A1ABM9; by sequence model)
- Escherichia coli O45:K1 (strain S88 / ExPEC): ydiB (B7MAQ2; by sequence model)
- Escherichia coli O6:H1 (strain CFT073 / ATCC 700928 / UPEC): ydiB (P0A6D6; by sequence model)
- Escherichia coli O6:K15:H31 (strain 536 / UPEC): ydiB (Q0THD7; by sequence model)
- Escherichia coli O7:K1 (strain IAI39 / ExPEC): ydiB (B7NTU4; by sequence model)
- Escherichia coli O8 (strain IAI1): ydiB (B7M0P8; by sequence model)
- Escherichia coli O81 (strain ED1a): ydiB (B7MVG8; by sequence model)
- Escherichia coli O9:H4 (strain HS): ydiB (A8A0N8; by sequence model)
- Salmonella agona (strain SL483): ydiB (B5F7D6; by sequence model)
- Salmonella choleraesuis (strain SC-B67): ydiB (Q57PS7; by sequence model)
- Salmonella dublin (strain CT_02021853): ydiB (B5FJ81; by sequence model)
- Salmonella enteritidis PT4 (strain P125109): ydiB (B5QVU2; by sequence model)
- Salmonella gallinarum (strain 287/91 / NCTC 13346): ydiB (B5RAU7; by sequence model)
- Salmonella heidelberg (strain SL476): ydiB (B4TGJ7; by sequence model)
- Salmonella newport (strain SL254): ydiB (B4T4Q4; by sequence model)
- Salmonella paratyphi B (strain ATCC BAA-1250 / SPB7): ydiB (A9N158; by sequence model)
- Salmonella schwarzengrund (strain CVM19633): ydiB (B4TUS3; by sequence model)
- Salmonella typhimurium (strain LT2 / SGSC1412 / ATCC 700720): ydiB (Q8ZPR4; by sequence model)
- Shigella boydii serotype 18 (strain CDC 3083-94 / BS512): ydiB (B2U2J6; by sequence model)
- Shigella boydii serotype 4 (strain Sb227): ydiB (P0C2L9; by sequence model)
- Shigella dysenteriae serotype 1 (strain Sd197): ydiB (Q32GE1; by sequence model)
- Shigella flexneri: ydiB (Q83RA2; by sequence model)
- Shigella flexneri serotype 5b (strain 8401): ydiB (Q0T479; by sequence model)
- Shigella sonnei (strain Ss046): ydiB (Q3Z246; by sequence model)

Literature: PMID:15596430, PMID:18566515, PMID:12624088, PMID:12637497, PMID:23929881

Enzyme classification: EC 1.1.1.282, quinate/shikimate dehydrogenase [NAD(P)(+)]
Gene Ontology function: GO:0052734 shikimate 3-dehydrogenase (NAD+) activity
Cross-references: EcoCyc RXN-11174; MetaCyc RXN-11174; KEGG R06847
Rhea entry RHEA:17741.
